Caption: PP2A positively and negatively regulates the MAPK signaling pathway. Growth factors stimulate a complex of proteins: SHC, GRB2 and SOS to assemble on a growth factor receptor. This complex activates Ras which starts a signal cascade from activation of Raf, to activation of MEK, ERK and eventually the transcription factors that activate the transcription of growth related genes. PP2A can activate Raf by dephosphorylating S259 and causing 14–3-3 release. PP2A-Bα dephosphorylates S392 of KSR1, which leads to dissociation of 14–3-3 from KSR1, essential for MEK1 activation. PP2A negatively regulates MAPK upstream by activating Sprouty2, which inhibits GRB2 and subsequent RAS complex formation. PP2A-B′β/B′γ can directly dephosphorylate ERK1/2 downstream of the signaling cascade, thereby inactivating it. Factors promoting cell division are shown in green and those opposing cell division are shown in red. Figure adapted from . (see colour version of this figure at www.informahealthcare.com/bmg).
Paper: PP2A as a master regulator of the cell cycle. Nathan Wlodarchak, et al. Crit Rev Biochem Mol Biol. ;51(3):162-184. PMC4905575, Figure 5
Pathway figure: PP2A positively and negatively regulates the MAPK signaling pathway
